MNXR119481: reaction in the MetaNetX namespace

Reaction: fusicocca-2,10(14)-diene-8beta,16-diol = fusicocca-2,10(14)-diene
Not balanced or not checked.
Compounds:
- fusicocca-2,10(14)-diene-8beta,16-diol (MNXM147108; metacycM:CPD-16827), C20H32O2, charge 0, SMILES CC(C)C1=C2CC(O)[C@H](C)[C@@H]3CCC(CO)=C3C[C@@]2(C)CC1
- fusicocca-2,10(14)-diene (MNXM3992; chebi:52463), C20H32, charge 0, SMILES CC1=C2C[C@@]3(C)CCC(C(C)C)=C3CC[C@H](C)[C@@H]2CC1

The same reaction in each source database:
- MetaCyc RXN-15599: fusicocca-2,10(14)-diene => fusicocca-2,10(14)-diene-8beta,16-diol
- ModelSEED rxn46669: Fusicocca-2,10(14)-diene = fusicocca-2,10(14)-diene-8beta,16-diol
